A drug

[Properties]
Formula: C20H20FNO3S. HCl
Exact mass: 409.0915
Mol weight: 409.90

[Efficacy]
Platelet aggregation inhibitor, Purinergic receptor P2Y12 antagonist

[Diseases]
Unstable angina
Myocardial infarction

[Targets]
P2RY12

[Pathways of the targets]
Platelet activation (hsa04611)

[Interactions]
CYP inhibition: CYP2B6

[Class]
Blood modifier agent
DG01950  Antithrombotic agent
DG01712  Antiplatelet agent
DG01808  Thienopyridine
DG01809  P2Y12 receptor antagonist
DG01808  Thienopyridine

The drug described above: Prasugrel hydrochloride (JAN/USAN)
KEGG drug D05597
Also called: Effient (TN)

[Classification]
Anatomical Therapeutic Chemical (ATC) classification > B BLOOD AND BLOOD FORMING ORGANS > B01 ANTITHROMBOTIC AGENTS > B01A ANTITHROMBOTIC AGENTS > B01AC Platelet aggregation inhibitors excl. heparin > B01AC22 Prasugrel
USP drug classification > Blood Products and Modifiers > Platelet Modifying Agents > Adenosine Diphosphate P2Y12 Inhibitors > Prasugrel
Therapeutic category of drugs in Japan > 3  Agents affecting metabolism > 33  Blood and body fluid agents > 339  Miscellaneous > 3399  Others
Drug groups > Blood modifier agent > DG01950  Antithrombotic agent > DG01712  Antiplatelet agent > DG01808  Thienopyridine
Drug groups > Blood modifier agent > DG01809  P2Y12 receptor antagonist > DG01808  Thienopyridine
Target-based classification of drugs > G Protein-coupled receptors > Rhodopsin family > Purine / pyrimidine > P2RY12
New drug approvals in the USA [br08319.html] > New molecular entities and new therapeutic biological products
New drug approvals in Europe [br08329.html] > European public assessment reports (EPAR) authorised medicine
New drug approvals in Japan [br08318.html] > Drugs with new active ingredients
New drug approvals in the USA, Europe and Japan [br08328.html] > Approval dates by FDA, EMA and PMDA

[Comment]
Thienopyridine derivative
Therapeutic category: 3399
ATC code: B01AC22
Product: D05597<JP/US>

[Cross-references]
CAS: 389574-19-0
PubChem: 47207260
ChEBI: 87697
LigandBox: D05597
